Pathway figure: Probable mechanistic pathway for the synthesis of quinolin-2(1H)-one annulated benzoazocines 210 by intramolecular Heck reaction of allylic quinolin-2(1H)-ones 209 []
Paper: Palladium-Catalysed Synthesis and Transformation of Quinolones. Vera L. M. Silva, et al. Molecules. 2019 Jan;24(2):228. PMC6359680, S71
